HMMR
Organism: Homo sapiens
Identifier: O75330
Protein name: Hyaluronan mediated motility receptor

Regulation collected from pathway and interaction resources:
1. CALM1 (Calmodulin-1) acts on HMMR [CellTalkDB, Fantom5, HPRD, iTALK; PMID 32196115, 10547355]
2. HAS2 (Hyaluronan synthase 2) activates HMMR [CellTalkDB, EMBRACE, Fantom5, HPMR, Ramilowski2015, Wang, connectomeDB2020, iTALK; PMID 1376732]
3. MAPK3 (Mitogen-activated protein kinase 3) acts on HMMR [HPRD, PhosphoPoint; PMID 11403955]
4. TPX2 (Targeting protein for Xklp2) acts on HMMR [HPRD, SPIKE; PMID 15705883]
5. Signalling regulators without a cited paper, each inhibits HMMR: TP53 [Wang]
6. AR (Androgen receptor) induces transcription of HMMR [ExTRI, GEREDB, HTRIdb, NTNU.Curated, TRRUST, DoRothEA confidence D; PMID 18174258, 20610535]
7. FOXP3 (Forkhead box protein P3) regulates transcription of HMMR [HTRIdb; PMID 20554955]
8. JUN (Transcription factor Jun) induces transcription of HMMR [ExTRI, NTNU.Curated; PMID 22203674]
9. MTA1 (Metastasis-associated protein MTA1) induces transcription of HMMR [ExTRI, NTNU.Curated; PMID 22203674]
10. Transcription factors without a cited paper, each regulates transcription of HMMR: E2F4 [PAZAR, ReMap, RegNetwork, TRED, DoRothEA confidence A]
11. hsa-miR-411 targets the mRNA of HMMR [miRTarBase; PMID 32782498]
12. Small molecules without a cited paper, each acts on HMMR: 3385, 41867 [CancerDrugsDB]
13. Binding partners, no direction known: BACH1 [HINT, Lit-BM-17; PMID 15809329, 33961781, 19011633, 26496610]; MORN4 [HuRI, IntAct; PMID 25416956, 31515488]

Intercellular roles and location: adhesion, cell adhesion, cell surface, cell surface ligand, extracellular, intracellular, plasma membrane, plasma membrane transmembrane, receptor